Pathway figure: NFAT Gene Family in Inflammation and Cancer
Paper: NFAT Gene Family in Inflammation and Cancer. M.-G. Pan, et al. Curr Mol Med. ;13(4):543-554. PMC3694398, F5
Automatic matches of the figure's words to Homo sapiens gene names (unchecked): NFATC1, CTNNB1, IL11, IL4, ECT, SFRP2, MT-CO2

Caption: Figure 5A. NFATc1 as part of the non-canonical Wnt-Frizzled pathway. Wnt-Frizzled pathway is implicated in many malignancies, most notably colorectal cancer in which Wnt activates its canonical β-catenin-TCF pathway for signal transduction and nuclear transcription. In CML cells, non-canonical Wnt pathway activates NFATc1 pathway, causing activation of IL-4, leading to the resistance to TKI therapy [].Figure 5B. NFAT promotes cancer metastasis and angiogenesis. In many cancer cell types, NFAT can activate COX2, c-Myc, Wnt, Frizzled, SFRP2 and others to cause increased cell migration, metastasis, and angiogenesis. This NFAT action is context dependent and is responsive to the external stimuli such as the activation of RTKs, integrin, and Wnt pathway (also see ).
